MNXR197346: L-xylulose transport in via proton symport (periplasm)

Reaction: PMF [side 1] + L-xylulose [side 1] = PMF [side 2] + L-xylulose [side 2]
Mass and charge balanced. Transport between compartments.

The same reaction in each source database:
- BiGG XYLUt2pp (L-xylulose transport in via proton symport (periplasm)): H+ [cytosol] + L-Xylulose [cytosol] = H+ [periplasm] + L-Xylulose [periplasm]
